Reaction: diphosphate + (12E)-labda-8(17),12,14-triene = (+)-copalyl diphosphate
Mass and charge balanced.
Compounds:
- diphosphate (MNXM11; chebi:33019), HO7P2, charge -3, SMILES [H]OP(=O)([O-])OP(=O)([O-])[O-]
- (12E)-labda-8(17),12,14-triene (MNXM745482; chebi:138302), C20H32, charge 0, SMILES C=C/C(C)=C/C[C@H]1C(=C)CC[C@H]2C(C)(C)CCC[C@]12C
- (+)-copalyl diphosphate (MNXM738940; chebi:58635), C20H33O7P2, charge -3, SMILES C=C1CC[C@H]2C(C)(C)CCC[C@]2(C)[C@H]1CC/C(C)=C/COP(=O)([O-])OP(=O)([O-])[O-]

The same reaction in each source database:
- KEGG: Copalyl diphosphate <=> (12E)-Labda-8(17),12,14-triene + Diphosphate
- MetaCyc: (+)-copalyl diphosphate => (12E)-labda-8(17),12,14-triene + diphosphate
- Rhea: (+)-copalyl diphosphate = (12E)-labda-8(17),12,14-triene + diphosphate
- ModelSEED: Copalyl diphosphate = PPi + H+ + (12E)-labda-8(17),12,14-triene

Names: (+)-copalyl-diphosphate diphosphate-lyase [(12E)-labda-8(17),12,14-triene-forming]; (12E)-labda-8(17),12,14-triene synthase
EC numbers: 4.2.3.193 ((12E)-labda-8(17),12,14-triene synthase)
Source identifiers: KEGG R11860, MetaCyc RXN-18984, Rhea 54640, ModelSEED rxn46392
MetaNetX MNXR170331
